MNXR115911: GDP-6-deoxy-D-talose 4-dehydrogenase

Reaction: GDP-4-dehydro-alpha-D-rhamnose (MNXM1104155) + NAD(P)H (MNXM162231) = NAD(P) (MNXM137) + GDP-6-deoxy-alpha-D-talose (MNXM2232)
Not balanced or not checked.
Compounds:
- GDP-4-dehydro-alpha-D-rhamnose (MNXM1104155; chebi:57964), C16H21N5O15P2, charge -2, SMILES C[C@H]1O[C@H](OP(=O)([O-])OP(=O)([O-])OC[C@H]2O[C@@H](N3C=NC4=C3N=C(N)NC4=O)[C@H](O)[C@@H]2O)[C@@H](O)[C@@H](O)C1=O
- NAD(P)H (MNXM162231; metacycM:NADH-P-OR-NOP), C21H26N7O14P2*, charge -2, SMILES [*]O[C@@H]1[C@H](O)[C@@H](COP(=O)([O-])OP(=O)([O-])OC[C@H]2O[C@@H](N3C=CCC(C(N)=O)=C3)[C@H](O)[C@@H]2O)O[C@H]1N1C=NC2=C1N=CN=C2N
- NAD(P) (MNXM137; metacycM:NAD-P-OR-NOP), C21H25N7O14P2*, charge -1, SMILES [*]O[C@@H]1[C@H](O)[C@@H](COP(=O)([O-])OP(=O)([O-])OC[C@H]2O[C@@H]([N+]3=CC=CC(C(N)=O)=C3)[C@H](O)[C@@H]2O)O[C@H]1N1C=NC2=C(N)N=CN=C21
- GDP-6-deoxy-alpha-D-talose (MNXM2232; chebi:57638), C16H23N5O15P2, charge -2, SMILES C[C@H]1O[C@H](OP(=O)([O-])OP(=O)([O-])OC[C@H]2O[C@@H](N3C=NC4=C3N=C(N)NC4=O)[C@H](O)[C@@H]2O)[C@@H](O)[C@@H](O)[C@H]1O
EC numbers: 1.1.1.135 (GDP-6-deoxy-D-talose 4-dehydrogenase); 1.1.1.187 (GDP-4-dehydro-D-rhamnose reductase)

The same reaction in each source database:
- MetaCyc GDP-6-DEOXY-D-TALOSE-4-DEHYDROGENASE-RXN: GDP-6-deoxy-alpha-D-talose + NAD(P)+ <= GDP-4-dehydro-alpha-D-rhamnose + NAD(P)H + H+
- ModelSEED rxn19768 (GDP-6-deoxy-D-talose 4-dehydrogenase; GDP-6-DEOXY-D-TALOSE-4-DEHYDROGENASE-RXN.c; GDP-6-deoxy-D-talose:NAD(P)+ 4-oxidoreductase; guanosine diphospho-6-deoxy-D-talose dehydrogenase): GDP-6-deoxy-D-talose + NAD-P-OR-NOP = H+ + GDP-4-dehydro-D-rhamnose + NADH-P-OR-NOP
